MNXR171721: reaction in the MetaNetX namespace

Reaction: H(+) (MNXM1) + O2 (MNXM735438) + NADPH (MNXM738702) + betaenone A (MNXM747837) = NADP(+) (MNXM5) + stemphyloxin II (MNXM747840) + H2O (WATER)
Mass and charge balanced.
Compounds:
- H(+) (MNXM1; mnx:PROTON), H, charge 1, SMILES [H+]
- O2 (MNXM735438; chebi:15379), O2, charge 0, SMILES O=O
- NADPH (MNXM738702; chebi:57783), C21H26N7O17P3, charge -4, SMILES NC(=O)C1=CN([C@@H]2O[C@H](COP(=O)([O-])OP(=O)([O-])OC[C@H]3O[C@@H](N4C=NC5=C4N=CN=C5N)[C@H](OP(=O)([O-])[O-])[C@@H]3O)[C@@H](O)[C@H]2O)C=CC1
- betaenone A (MNXM747837; chebi:145055), C21H34O5, charge 0, SMILES CC[C@@H](C)[C@@H]1[C@]2(C)C(=O)/C(=C\O)[C@@](O)([C@H]3C[C@](C)(O)C[C@@H](C)[C@@H]32)[C@@]1(C)O
- NADP(+) (MNXM5; chebi:58349), C21H25N7O17P3, charge -3, SMILES NC(=O)C1=CC=C[N+]([C@@H]2O[C@H](COP(=O)([O-])OP(=O)([O-])OC[C@H]3O[C@@H](N4C=NC5=C4N=CN=C5N)[C@H](OP(=O)([O-])[O-])[C@@H]3O)[C@@H](O)[C@H]2O)=C1
- stemphyloxin II (MNXM747840; chebi:145066), C21H34O6, charge 0, SMILES CC[C@@H](CO)[C@@H]1[C@]2(C)C(=O)/C(=C\O)[C@@](O)([C@H]3C[C@](C)(O)C[C@@H](C)[C@@H]32)[C@@]1(C)O
- H2O (WATER; mnx:WATER), H2O, charge 0, SMILES [H]O[H]

The same reaction in each source database:
- Rhea 61904: betaenone A + NADPH + O2 + H(+) = stemphyloxin II + NADP(+) + H2O
